5-oxo-2-furoyl-CoA (cpd24183) in ModelSEED biochemistry

formula C26H33N7O19P3S, charge -5, mass 877.0; SMILES CC(C)(COP(=O)([O-])OP(=O)([O-])OC[C@H]1O[C@@H](n2cnc3c(N)ncnc32)[C@H](O)[C@@H]1OP(=O)([O-])[O-])[C@@H](O)C(=O)NCCC(=O)NCCSC(=O)c1ccc([O-])o1; InChIKey IDJHMFITFRNMIE-CITAKDKDSA-I

MetaCyc CPD-14109

Formed in:
- S-(5-Hydroxy-2-furoyl)-CoA <=> 5-oxo-2-furoyl-CoA (rxn23380)
Consumed in:
- H2O + 2 H+ + 5-oxo-2-furoyl-CoA <=> 2-Hydroxyglutaryl-CoA (rxn23381)
- H2O + 5-oxo-2-furoyl-CoA => (2Z)-2-hydroxypent-2-enedioyl-CoA (rxn40722)